enabled by cd36 Drer
Organism: Danio rerio
Type: Gene Ontology causal activity model
Gene products: cd36

Activities:
1. activity of cd36 [mutant phenotype: PMID 40865701]
   is causally upstream of or within defense response to virus [mutant phenotype: PMID 40865701]